4-O-[(D-ribitylphospho)(n)-di{(2R)-glycerylphospho}]-N-acetyl-beta-D-mannosaminyl-(1->4)-N-acetyl-alpha-D-glucosaminyl di-trans,octa-cis-undecaprenyl diphosphate (cpd43378) in ModelSEED biochemistry

Formed in:
- CDP-ribitol + 4-O-[di(2R)-glycerylphospho]-N-acetyl-beta-D-mannosaminyl-(1->4)-N-acetyl-alpha-D-glucosaminyl di-trans,octa-cis-undecaprenyl diphosphate <=> CMP + H+ + 4-O-[(D-ribitylphospho)(n)-di{(2R)-glycerylphospho}]-N-acetyl-beta-D-mannosaminyl-(1->4)-N-acetyl-alpha-D-glucosaminyl di-trans,octa-cis-undecaprenyl diphosphate (rxn48828)
Consumed in:
- UDP-N-acetylglucosamine + 4-O-[(D-ribitylphospho)(n)-di{(2R)-glycerylphospho}]-N-acetyl-beta-D-mannosaminyl-(1->4)-N-acetyl-alpha-D-glucosaminyl di-trans,octa-cis-undecaprenyl diphosphate <=> UDP + H+ + 4-O-([2-N-acetyl-alpha-D-glucosaminyl-1-D-ribitylphospho](n)-di{[2R]-1-glycerylphospho})-N-acetyl-beta-D-mannosaminyl-(1->4)-N-acetyl-alpha-D-glucosaminyl di-trans,octa-cis-undecaprenyl diphosphate (rxn49382)
- UDP-N-acetylglucosamine + 4-O-[(D-ribitylphospho)(n)-di{(2R)-glycerylphospho}]-N-acetyl-beta-D-mannosaminyl-(1->4)-N-acetyl-alpha-D-glucosaminyl di-trans,octa-cis-undecaprenyl diphosphate <=> UDP + H+ + 4-O-([2-N-acetyl-beta-D-glucosaminyl-1-D-ribitylphospho](n)-di{[2R]-1-glycerylphospho})-N-acetyl-beta-D-mannosaminyl-(1->4)-N-acetyl-alpha-D-glucosaminyl di-trans,octa-cis-undecaprenyl diphosphate (rxn53943)
- UDP-N-acetylglucosamine + 4-O-[(D-ribitylphospho)(n)-di{(2R)-glycerylphospho}]-N-acetyl-beta-D-mannosaminyl-(1->4)-N-acetyl-alpha-D-glucosaminyl di-trans,octa-cis-undecaprenyl diphosphate <=> UDP + H+ + 4-O-([3-N-acetyl-beta-D-glucosaminyl-1-D-ribitylphospho](n)-di{[2R]-1-glycerylphospho})-N-acetyl-beta-D-mannosaminyl-(1->4)-N-acetyl-alpha-D-glucosaminyl di-trans,octa-cis-undecaprenyl diphosphate (rxn54579)